Organism: Homo sapiens
Source: PhosphoSitePlus regulatory sites

Modified sites with a known effect (1):
- S14 phosphorylation: FRLRRAAsALLLRSP | function: protein stabilization; molecular association, regulation | protein binding: 14-3-3 beta (induced) | PMID 21725060; 23508953

Protein: ISCU (iron-sulfur cluster assembly enzyme)
Protein type: Mitochondrial
UniProt: Q9H1K1
